Text mining of the figure suggests these Homo sapiens genes: SRC, STAT3, MAPK1

Caption: Schematic of Nef signaling pathways and their relationship with Nef’s biologic effects in podocytes. Nef activates both Stat3 and MAPK1,2 pathways via an Src-dependent pathway. Src activation is essential for Nef-induced podocyte proliferation and dedifferentiation. Stat3 and MAPK1,2 mediate these Nef effects in an additive manner. Other downstream signaling of Nef-Src interaction may also be important.
Paper: Nef stimulates proliferation of glomerular podocytes through activation of Src-dependent Stat3 and MAPK1,2 pathways. John Cijiang He, et al. J Clin Invest. 2004 Sep 1;114(5):643-651. PMC514582, F10
Pathway figure: Schematic of Nef signaling pathways and their relationship with Nef’s biologic effects in podocytes
